MNXR199832: reaction in the MetaNetX namespace

Reaction: S-adenosyl-L-homocysteine + 3-N-methylgalacamine + H(+) = S-adenosyl-L-methionine + galacamine
Mass and charge balanced.
Compounds:
- S-adenosyl-L-homocysteine (MNXM1102167; chebi:57856), C14H20N6O5S, charge 0, SMILES NC1=NC=NC2=C1N=CN2[C@@H]1O[C@H](CSCC[C@H]([NH3+])C(=O)[O-])[C@@H](O)[C@H]1O
- 3-N-methylgalacamine (MNXM1559735; metacycM:CPD-25586), C13H28N2O8, charge 2, SMILES C[NH2+][C@H]1C[C@@H]([NH3+])[C@H](O)[C@@H](O[C@@H]2O[C@H](CO)[C@H](O)[C@H](O)[C@H]2O)[C@@H]1O
- H(+) (MNXM1; mnx:PROTON), H, charge 1, SMILES [H+]
- S-adenosyl-L-methionine (MNXM1363767; chebi:59789), C15H23N6O5S, charge 1, SMILES C[S+](CC[C@H]([NH3+])C(=O)[O-])C[C@H]1O[C@@H](N2C=NC3=C2N=CN=C3N)[C@H](O)[C@@H]1O
- galacamine (MNXM1559737; metacycM:CPD-25588), C12H26N2O8, charge 2, SMILES [NH3+][C@@H]1C[C@H]([NH3+])[C@@H](O)[C@H](O[C@@H]2O[C@H](CO)[C@H](O)[C@H](O)[C@H]2O)[C@H]1O
EC numbers: 2.1.1

The same reaction in each source database:
- MetaCyc RXN-23144: S-adenosyl-L-methionine + galacamine => 3-N-methylgalacamine + S-adenosyl-L-homocysteine + H+
